Reaction: Glucose + 4-Nitrophenyl-alpha-D-maltoheptaoside-4,6-O-ethylidene <-> Ethanol + 4-Nitrophenyl-maltodextrin (SABIO-RK)
MetaNetX Reaction: MNXR132187

Thermoanaerobacterium thermosulfurigenes: cyclomaltodextrin glucanotransferase (EC 2.4.1.19), amyA (P26827). Source: Thermoanaerobacterium thermosulfurigenes cyclodextrin glycosyltransferase (PMID 12492486).
  - 4-Nitrophenyl-alpha-D-maltoheptaoside-4,6-O-ethylidene + Glucose => 4-Nitrophenyl-maltodextrin + Ethanol; rate law Substituted-enzyme mechanism; recombinant; pH 6, 60 °C; concentration(unknown compound) 5e-05 mg/ml, concentration(Glucose) 0.002 to 0.1 M, Km(Glucose) 0.0117 ± 0.0014 M, kcat 1019 ± 58 s^-1, concentration(4-Nitrophenyl-alpha-D-maltoheptaoside-4,6-O-ethylidene) 0.002 M